Reaction: dimethyl sulfide (MNXM444) + a menaquinone (MNXM732747) + H2O (WATER) = a menaquinol (MNXM736185) + dimethyl sulfoxide (MNXM745)
Not balanced or not checked.

The same reaction in each source database:
- ModelSEED: DMSO + Menaquinols = H2O + Methyl sulfide + Menaquinones

Names: dimethyl sulfide:menaquinone oxidoreductase; DIMESULFREDUCT-RXN.c; DMSO reductase; dimethylsulfoxide reductase; DIMESULFREDUCT-RXN.p; respiratory dimethylsulfoxide reductase
EC numbers: 1.8.5.3 (respiratory dimethylsulfoxide reductase)
Source identifiers: ModelSEED rxn19546, ModelSEED rxn19556
MetaNetX MNXR175406
